MNXR159142: Lecithin-Cholesterol Acyltransferase, Formation of Lysopc A C28:1 (Delta 5)

Reaction: Cholesterol ester (from FULLR2) (MNXM10930) + Lysopc A C28:1 (Delta 5) (MNXM744820) = cholesterol (MNXM726122) + phosphatidylcholine(1+) (MNXM726687)
Not balanced or not checked.

The same reaction in each source database:
- BiGG LCAT52e (Lecithin-Cholesterol Acyltransferase, Formation of Lysopc A C28:1 (Delta 5)): Cholesterol ester (from FULLR2) + Lysopc A C28:1 (Delta 5) = Chsterol c + Phosphatidylcholine (homo sapiens)
